Caption: Reported homoterpene biosynthetic pathways. a) Pathway to DMNT (1) in plants. b) Proposed pathway to juvenile hormone II (3) in insect Manduca sexta. c) Pathway to 2‐methylisoborneol (5), sodorifen (7), and kantenol (9) in bacteria. Ade = adenosyl; R = 1‐aminocarboxypropyl; TPS = terpene synthase
Paper: Homoterpene Biosynthesis in Fungi. Lin Zhou, et al. Angew Chem Int Ed Engl. 2025 Nov 17;64(52). PMC12723460, F1
Pathway figure: Reported homoterpene biosynthetic pathways
